Organism: Pseudomonas aeruginosa LESB58
EC: 2.7.2.11
Copies in the complex: 4

Function
Catalyzes the transfer of a phosphate group to glutamate to form L-glutamate 5-phosphate.

Reactions catalysed
L-Glutamic acid + Adenosine triphosphate => Adenosine diphosphate + L-Glutamic acid 5-phosphate

Enzyme or complex: γ-glutamyl kinase (Glutamate 5-kinase, proB, UniProt B7V0A8)